Reactions recorded in BMDB (Bos taurus)

Choline + Acceptor => Betaine aldehyde + Reduced acceptor; enzyme: choline dehydrogenase
Choline + Acceptor => Betaine + Reduced acceptor; enzyme: choline dehydrogenase
Biotinyl-5'-AMP => Biotin-Carboxyl Carrying Protein; enzyme: loc534247 protein
Biotin-Carboxyl Carrying Protein => Biocytin; enzyme: signal peptidase complex subunit 1
Acetoacetic acid + Succinyl-CoA <=> Succinic acid + Acetoacetyl-CoA; enzyme: succinyl-coa:3-ketoacid-coenzyme a transferase
Acetoacetic acid + Succinyl-CoA => Acetoacetyl-CoA + Succinic acid; enzyme: succinyl-coa:3-ketoacid-coenzyme a transferase
S-Adenosylmethionine + L-Lysine => S-Adenosylhomocysteine + N6,N6,N6-Trimethyl-L-lysine; enzyme: histone-lysine n-methyltransferase setd7
Adenosine triphosphate + Acetic acid + Coenzyme A => Adenosine monophosphate + Pyrophosphate + Acetyl-CoA; enzyme: acss2 protein
Adenosine triphosphate + Acetic acid + Coenzyme A => Adenosine monophosphate + Pyrophosphate + Acetyl-CoA; enzyme: acetyl-coenzyme a synthetase
Propionyl-CoA + Adenosine monophosphate + Pyrophosphate <=> Propinol adenylate + Adenosine triphosphate + Pantetheine; enzyme: acetyl-coenzyme a synthetase
5-Formiminotetrahydrofolic acid <=> 5,10-Methenyltetrahydrofolic acid + Ammonia; enzyme: formimidoyltransferase cyclodeaminase
Tetrahydrofolic acid + Formiminoglutamic acid <=> 5-Formiminotetrahydrofolic acid + L-Glutamic acid; enzyme: formimidoyltransferase cyclodeaminase
Tetrahydrofolyl-[Glu](n) + Water => Tetrahydrofolyl-[Glu](2) + L-Glutamic acid; enzyme: gamma-glutamyl hydrolase
Beta-D-Fructose 2-phosphate + Water => D-Fructose + Hydrogen phosphate; enzyme: 14 kda phosphohistidine phosphatase
GDP-L-fucose + NADP <=> GDP-4-Dehydro-6-deoxy-D-mannose + NADPH; enzyme: tissue specific transplantation antigen p35b
Fucose 1-phosphate + Guanosine triphosphate <=> GDP-L-fucose + Pyrophosphate; enzyme: fucose-1-phosphate guanylyltransferase
Oxoadipic acid + Coenzyme A => Glutaryl-CoA + Carbon dioxide; enzyme: 2-oxoglutarate dehydrogenase, mitochondrial
Uridine diphosphate glucose + Galactose 1-phosphate <=> Uridine diphosphategalactose + Glucose 1-phosphate; enzyme: udp-glucose 4-epimerase
Uridine diphosphategalactose => Uridine diphosphate glucose; enzyme: udp-glucose 4-epimerase
4-Phosphopantothenoylcysteine => Pantetheine 4'-phosphate + Carbon dioxide; enzyme: phosphopantothenoylcysteine decarboxylase
Pantetheine 4'-phosphate + Adenosine triphosphate => Dephospho-CoA + Pyrophosphate; enzyme: dephospho-coa kinase domain-containing protein
Adenosine triphosphate + Dephospho-CoA => ADP + Coenzyme A; enzyme: dephospho-coa kinase domain-containing protein
Dephospho-CoA + Water <=> Pantetheine 4'-phosphate + Adenosine monophosphate; enzyme: ectonucleotide pyrophosphatase/phosphodiesterase family member 3
FAD + Water => Adenosine monophosphate + Flavin Mononucleotide; enzyme: ectonucleotide pyrophosphatase/phosphodiesterase family member 3
S-Lactoylglutathione <=> Glutathione + Pyruvaldehyde; enzyme: lactoylglutathione lyase
S-Adenosylmethioninamine + Putrescine => 5'-Methylthioadenosine + Spermidine; enzyme: spermidine synthase
Cysteamine + Oxygen => Hypotaurine; enzyme: 2-aminoethanethiol dioxygenase
4-Hydroxybenzoic acid + All-trans-hexaprenyl diphosphate => 3-hexaprenyl-4-hydroxybenzoic acid + Pyrophosphate; enzyme: 4-hydroxybenzoate polyprenyltransferase, mitochondrial
2-Hexaprenyl-6-methoxyphenol + Oxygen => 2-Hexaprenyl-6-methoxy-1,4-benzoquinone + Water; enzyme: ubiquinone biosynthesis monooxygenase coq6, mitochondrial
Adenosine triphosphate + Sulfate => Adenosine phosphosulfate + Pyrophosphate; enzyme: 3'-phosphoadenosine 5'-phosphosulfate synthase 2
Adenosine triphosphate + Adenosine phosphosulfate => ADP + Phosphoadenosine phosphosulfate; enzyme: 3'-phosphoadenosine 5'-phosphosulfate synthase 2
Phytanic acid + Adenosine triphosphate + Coenzyme A => Phytanoyl-CoA + ADP + Pyrophosphate; enzyme: long-chain fatty acid transport protein 1
3a,7a-Dihydroxycoprostanic acid + Adenosine triphosphate + Coenzyme A => 3a,7a-Dihydroxy-5b-cholestanoyl-CoA + Pyrophosphate + 3'-AMP; enzyme: long-chain fatty acid transport protein 1
2-Hydroxyphytanoyl-CoA => Pristanal + Formyl-CoA; enzyme: 2-hydroxyacyl-coa lyase 2
Homogentisic acid + Oxygen => Maleylacetoacetic acid; enzyme: homogentisate 1,2-dioxygenase
Maleylacetoacetic acid => 4-Fumarylacetoacetic acid; enzyme: glutathione s-transferase zeta 1
Adenosine triphosphate + L-Histidine + Beta-Alanine => ADP + Hydrogen phosphate + Carnosine; enzyme: atp-grasp domain-containing protein
Adenosine triphosphate + 1-Methylhistidine + Beta-Alanine => ADP + Hydrogen phosphate + Anserine; enzyme: atp-grasp domain-containing protein
4-Imidazolone-5-propionic acid <=> Urocanic acid + Water; enzyme: urocanate hydratase 1
Prostaglandin H2 => Prostaglandin E2; enzyme: prostaglandin e synthase
Prostaglandin H2 => Prostaglandin F2a; enzyme: prostamide/prostaglandin f synthase
Arachidonic acid + Oxygen => 15(S)-HPETE; enzyme: arachidonate 15-lipoxygenase
Arachidonic acid + Oxygen => 8(S)-HPETE; enzyme: arachidonate 15-lipoxygenase
Arachidonic acid + Oxygen => 12(R)-HPETE; enzyme: arachidonate 15-lipoxygenase
Arachidonic acid + Oxygen => 12(S)-HPETE; enzyme: arachidonate 15-lipoxygenase
14,15-epoxy-5,8,11-eicosatrienoic acid + Water => 14,15-DiHETrE; enzyme: epoxide hydrolase 2, cytoplasmic
11,12-Epoxyeicosatrienoic acid + Water => 11,12-DiHETrE; enzyme: epoxide hydrolase 2, cytoplasmic
8,9-Epoxyeicosatrienoic acid + Water => 8,9-DiHETrE; enzyme: epoxide hydrolase 2, cytoplasmic
5,6-Epoxy-8,11,14-eicosatrienoic acid + Water => 5,6-DHET; enzyme: epoxide hydrolase 2, cytoplasmic
D-Galactose + Sorbitol <=> Melibiitol; enzyme: alpha-n-acetylgalactosaminidase
D-Galactose + D-Mannose <=> Epimelibiose; enzyme: alpha-n-acetylgalactosaminidase
D-Galactose + Glycerol <=> Galactosylglycerol; enzyme: alpha-n-acetylgalactosaminidase
Stachyose => Raffinose + D-Galactose; enzyme: alpha-n-acetylgalactosaminidase
Raffinose => Sucrose + D-Galactose; enzyme: alpha-n-acetylgalactosaminidase
Alpha-Lactose => Melibiose + D-Galactose; enzyme: alpha-n-acetylgalactosaminidase
Melibiose => 2 D-Galactose; enzyme: alpha-n-acetylgalactosaminidase
Galactosylceramide (d18:1/16:0) + D-Galactose <= Galabiosylceramide (d18:1/22:0); enzyme: alpha-n-acetylgalactosaminidase
Phytonadione + NADPH => Phylloquinol + NADP; enzyme: nad(p)h dehydrogenase, quinone 1
NADPH => NADP; enzyme: nad(p)h dehydrogenase, quinone 1
PC(16:0/16:0) => LysoPC(16:0/0:0); enzyme: phospholipase a2, membrane associated